Caption: Schematic model of GPER trafficking and signaling. Nascent GPER is biosynthesized in the endoplasmic reticulum (ER) where it undergoes carbohydrate addition, editing and dimerization prior to forward trafficking through the Golgi apparatus during its transport to the plasma membrane. Misfolded GPER is polyubiquitinated and degraded at the 26S-proteasome. At the plasma membrane GPER exists as a high affinity GDP-coupled Gαβγ heterotrimer. Upon engagement of estrogenic ligands, GPER assumes an activated confirmation resulting in the dissociation of Gαs and Gβγ subunit proteins, which in turn, stimulate adenylyl cyclase and integrin-dependent release of membrane-tethered EGF-ligands, respectively. Independent studies evaluating retrograde trafficking of GPER suggest that it undergoes constitutive endocytosis and degradation via a ubiquitin-transGolgi-proteasome pathway. It is not yet clear whether sustained GPER signaling is observed from intracellular receptor (question marks).
Paper: Therapeutic Perspectives on the Modulation of G-Protein Coupled Estrogen Receptor, GPER, Function. Milad Rouhimoghadam, et al. Front Endocrinol (Lausanne). 2020;11:591217. PMC7719807, F3
Pathway figure: GPER trafficking and signaling
